A compound

[Properties]
  Formula: C17H16O5
  Exact mass: 300.0998
  Mol weight: 300.30

[Classification]
  Lipids > PK  Polyketides > PK12 Flavonoids > PK1207 Pterocarpans

Name of this compound: Astrapterocarpan
KEGG compound C17416
Also called: (6aR,11aR)-3-Hydroxy-9,10-dimethoxypterocarpan

[Cross-references]
  PubChem: 96023766
  LIPIDMAPS: LMPK12070054
  KNApSAcK: C00009617
  NIKKAJI: J451.760A
